References for The Transmembrane Bis-cholic Acid Derivative (BCAD) Family (TC 1.D.120)

Yoshii, M., M. Yamamura, A. Satake, and Y. Kobuke. (2004). Supramolecular ion channels from a transmembrane bischolic acid derivative showing two discrete conductances. Org Biomol Chem 2: 2619-2623.